EC 1.14.15.24: beta-carotene 3-hydroxylase (BRENDA) (part 1 of 3)
Reaction: beta-carotene + 2 reduced ferredoxin [iron-sulfur] cluster + H+ + O2 = beta-cryptoxanthin + 2 oxidized ferredoxin [iron-sulfur] cluster + H2O
Class: Oxidoreductases > Acting on paired donors, with incorporation or reduction of molecular oxygen > With reduced iron-sulfur protein as one donor, and incorporation of one atom of oxygen into the other donor
Synonyms: AtB1, AtB2, BCH, BCH-type carotene hydroxylase, BCH1, BCH2, beta-carotene (beta,beta-carotene) 3-hydrocylase, beta-carotene 3,3'-hydroxylase, beta-carotene 3-hydroxylase, beta-carotene hydroxylase, beta-carotene hydroxylase 2, beta-carotene oxygenase, beta-hydroxylase, beta-hydroxylase (b1,b2), beta-hydroxylases 1, beta-hydroxylases 2, beta-ring 3(3')-hydroxylase, betaOHase, Bhy, carotene beta hydroxylase 2, carotene ring hydroxylase, carotenoid (beta-ionone ring) 3,3'-hydroxylase, carotenoid 3,(3')-beta-ionone ring hydroxylase, carotenoid 3,3'-hydroxylase, carotenoid beta-ring hydroxylase, carotenoid hydroxylase, carotenoid hydroxylase 2, Chx, CHX1, CHX2, Chy, CHY-beta, CHY1, CHY1/2, CHY2, Chyb, CrtH1, CrtR-B, CrtR-b2, crtRB1, crtS, CrtZ, CrtZ-2, CYP175A1, CYP97A, CYP97a3, CYP97A4, CYP97C1, DSM2, EC 1.14.13.129, HYD, L-carotene hydroxylase, LUT1, LUT5
BRENDA pathways: carotenoid biosynthesis
KEGG pathways: Biosynthesis of secondary metabolites; Carotenoid biosynthesis
MetaCyc pathways: astaxanthin biosynthesis (bacteria, fungi, algae); astaxanthin biosynthesis (flowering plants); echinenone and zeaxanthin biosynthesis (Synechocystis); flexixanthin biosynthesis; zeaxanthin biosynthesis

Protein:
- Phaffia rhodozyma, Phaffia rhodozyma VKPM Y2410, Thermus thermophilus, Thermus thermophilus HB27 / ATCC BAA-163 / DSM 7039, Agrobacterium aurantiacum, Pantoea agglomerans, Arabidopsis thaliana, Alcaligenes sp., Pantoea ananatis, Haematococcus lacustris, Haematococcus lacustris Flotow NIES-144, Oryza sativa, Adonis aestivalis, Brevundimonas sp., Brevundimonas sp. SD212, Paracoccus sp., Chlamydomonas reinhardtii, Chromochloris zofingiensis, Zea mays, Fulvimarina pelagi, Phaffia rhodozyma ATCC 96815 [Alvarez 2006, Blasco 2004, Momoi 2006, Fraser 1998, Hundle 1993, Fiore 2006, Fraser 1997, Kim 2009, Steinbrenner 2001, Du 2010, Yu 2007, Inoue 2004, Fiore 2012, Misawa 2011, Lv 2012, Quinlan 2012, Simon 2016, Chang 2015, Zhao 2014, Choudhary 2016, Henke 2016, Zunjare 2017, Martin 2008]
- cultivar Yulmi; Ipomoea batatas [Kang 2017]
- ecotype Col-0; Arabidopsis thaliana [Kim 2010]
- formerly Erwinia uredovora; Pantoea ananatis [Kim 2003]
- the sexual state of Phaffia rhodozyma; Phaffia rhodozyma, Phaffia rhodozyma ATCC 96594 [Ojima 2006]
- BETA-OHASE 1 (Q9SZZ8); Arabidopsis thaliana [Tian 2004, Sun 1996, Davison 2002, Rissler 2001]
- BETA-OHASE 2 (Q9LTG0) (ecotype Columbia); Arabidopsis thaliana [Deog 2008]
- BETA-OHASE 2 (Q9LTG0), BETA-OHASE 1 (Q9SZZ8) (BETA-OHASE 2 (Q9LTG0): ecotypes Columbia and Wassilewskija; BETA-OHASE 1 (Q9SZZ8): ecotypes Columbia and Wassilewskija); Arabidopsis thaliana [Tian 2003]
- BHY (B3SGL0) (yellow gentian); Gentiana lutea [Zhu 2003]
- C0LZJ0 (Kaki persimmon); Diospyros kaki [Zhao 2011]
- CA1 (D7P8N7); Capsicum annuum [Kilcrease 2015]
- CA1 (D7P8N7) (cultivar Maor); Capsicum annuum [Borovsky 2013]
- CA2 (O49814); Capsicum annuum [Bouvier 1998]
- CHX2 (Q9FUB9), CHX1 (Q9FUN2) (CHX2 (Q9FUB9): isoform CHX2; CHX1 (Q9FUN2): isoform CHX1); Citrus unshiu [Kim 2001]
- CHY-b (H6TBL3) (cultivar Shinhwangmi); Ipomoea batatas [Kim 2012]
- CrtR-b2 (Q0GGX1) (cultivar Red Setter); Solanum lycopersicum [D'Ambrosio 2011]
- crtZ (P21688); Pantoea ananatis [Kildegaard 2017]
- crtZ (P21688) (formerly known as Erwinia uredovora 20D3); Pantoea ananatis [Choi 2006]
- crtZ (P54973), crtZ (Q44262) (crtZ (P54973): formerly known as Agrobacterium aurantiacum; crtZ (Q44262): formerly known as Alcaligenes sp. PC-1); Paracoccus sp. [Choi 2006]
- crtZ (Q0H2D7); Brevundimonas vesicularis, Brevundimonas vesicularis DC2630 [Tao 2006]
- crtZ (Q44262); Alcaligenes sp. PC-1 [Wang 2017]
- crtZ (Q7WT73); marine bacterium P99-3 [Choi 2006]
- crtZ (Q97UT7); Saccharolobus solfataricus, Saccharolobus solfataricus P2 [Scaife 2012]
- CRTZ (Q9SPK6); Haematococcus lacustris, Haematococcus lacustris Flotow NIES-144 [Linden 1999, Zhou 2017]
- D4GFL0; Pantoea ananatis [Lu 2017]
- Q4W8B0; Brevundimonas sp., Brevundimonas sp. SD212, Brevundimonas sp. NBRC 101024 [Choi 2006, Shindo 2008]
- U5Y6R4; Lycium barbarum [Wu 2014, Wu 2015]

Natural substrates and products:
- alpha-carotene + reduced acceptor + H+ + O2 -> lutein + acceptor + H2O; Arabidopsis thaliana [Fiore 2012]
- alpha-carotene + reduced acceptor + H+ + O2 -> zeinoxanthin + acceptor + H2O; Oryza sativa [Lv 2012]
- beta-carotene + 2 reduced ferredoxin [iron-sulfur] cluster + H+ + O2 -> beta-cryptoxanthin + 2 oxidized ferredoxin [iron-sulfur] cluster + H2O; Ipomoea batatas, Oryza sativa [Kim 2012, Quinlan 2012]
- beta-carotene + 2 reduced ferredoxin [iron-sulfur] cluster + H+ + O2 -> zeinoxanthin + 2 oxidized ferredoxin [iron-sulfur] cluster + H2O (the enzyme prefers alpha-carotene over beta-carotene as a substrate); Oryza sativa [Quinlan 2012]
- beta-carotene + 4 reduced ferredoxin [iron-sulfur] cluster + 2 H+ + 2 O2 -> zeaxanthin + 4 oxidized ferredoxin [iron-sulfur] cluster + 2 H2O; Gentiana lutea [Zhu 2003]
- beta-carotene + 4 reduced ferredoxin [iron-sulfur] cluster + 2 H+ + 2 O2 -> zeaxanthin + 4 oxidized ferredoxin [iron-sulfur] cluster + 2 H2O (the enzyme from the yeast Xanthophyllomyces dendrorhous is bifunctional and also catalyses the activity of beta-carotene 4-ketolase); Phaffia rhodozyma, Phaffia rhodozyma ATCC 96815 [Martin 2008]
- beta-carotene + 4 reduced ferredoxin [iron-sulfur] cluster + 2 H+ + 2 O2 -> zeaxanthin + 4 oxidized ferredoxin [iron-sulfur] cluster + 2 H2O (the enzyme plays an important role in astaxanthin production); Pantoea ananatis [Lu 2017]
- beta-carotene + 4 reduced ferredoxin [iron-sulfur] cluster + H+ + O2 -> zeaxanthin + 4 oxidized ferredoxin [iron-sulfur] cluster + H2O; Oryza sativa [Lv 2012]
- beta-carotene + 4 reduced ferredoxin [iron-sulfur] cluster + H+ + O2 -> zeaxanthin + 4 oxidized ferredoxin [iron-sulfur] cluster + H2O (LUT1/CYP97C1 protein reveals a major beta-carotene hydroxylase activity in vivo when depleted in its preferred substrate alpha-carotene); Arabidopsis thaliana [Fiore 2012]
- beta-carotene + reduced ferredoxin [iron-sulfur] cluster + H+ + O2 -> ? (the enzyme can convert not only the (un-substituted) beta ring but also the 4-ketolated beta-ring into the respective 3-hydroxylated groups); Paracoccus sp., Brevundimonas sp., Brevundimonas sp. SD212 [Misawa 2011]
- beta-carotene + reduced ferredoxin [iron-sulfur] cluster + H+ + O2 -> beta-cryptoxanthin + oxidized ferredoxin [iron-sulfur] cluster + H2O; Alcaligenes sp. PC-1, Fulvimarina pelagi, Lycium barbarum, Capsicum annuum [Wang 2017, Henke 2016, Wu 2015, Kilcrease 2015]
- beta-carotene + reduced ferredoxin [iron-sulfur] cluster + H+ + O2 -> zeaxanthin + oxidized ferredoxin [iron-sulfur] cluster + H2O; Chlamydomonas reinhardtii, Haematococcus lacustris, Chromochloris zofingiensis, Lycium barbarum, Arabidopsis thaliana, Zea mays, Ipomoea batatas [Simon 2016, Chang 2015, Wu 2014, Zhao 2014, Zunjare 2017, Kang 2017]
- beta-carotene + reduced ferredoxin [iron-sulfur] cluster + H+ + O2 -> zeaxanthin + oxidized ferredoxin [iron-sulfur] cluster + H2O (overall reaction); Alcaligenes sp. PC-1, Zea mays, Fulvimarina pelagi, Lycium barbarum, Capsicum annuum [Wang 2017, Choudhary 2016, Henke 2016, Wu 2015, Kilcrease 2015]
- beta-cryptoxanthin + 2 reduced ferredoxin [iron-sulfur] cluster + H+ + O2 -> zeaxanthin + 2 oxidized ferredoxin [iron-sulfur] cluster + H2O; Ipomoea batatas, Oryza sativa [Kim 2012, Quinlan 2012]
- beta-cryptoxanthin + reduced ferredoxin [iron-sulfur] cluster + H+ + O2 -> zeaxanthin + oxidized ferredoxin [iron-sulfur] cluster + H2O; Alcaligenes sp. PC-1, Fulvimarina pelagi, Lycium barbarum, Capsicum annuum [Wang 2017, Henke 2016, Wu 2015, Kilcrease 2015]
- canthaxanthin + 2 reduced ferredoxin [iron-sulfur] cluster + H+ + O2 -> phoenicoxanthin + 2 oxidized ferredoxin [iron-sulfur] cluster + H2O; Haematococcus lacustris [Zhou 2017]
- phoenicoxanthin + 2 reduced ferredoxin [iron-sulfur] cluster + H+ + O2 -> astaxanthin + 2 oxidized ferredoxin [iron-sulfur] cluster + H2O; Haematococcus lacustris [Zhou 2017]

Substrates and products:
- although beta-hydroxylase 1 is active toward beta-rings, it can also add a hydroxyl group to epsilon-rings in vitro, although at much lower efficiency; Arabidopsis thaliana [Tian 2003]
- although beta-hydroxylase 2 is most active toward beta-rings, it can also add a hydroxyl group to epsilon-rings in vitro, although at much lower efficiency; Arabidopsis thaliana [Tian 2003]
- the beta-hydroxylase is weakly (6%) active towards epsilon-rings in comparison to beta-rings; Arabidopsis thaliana [Tian 2004]
- the epsilon rings of delta-carotene (epsilon,psi-carotene) and alpha-zeacarotene(7',8'-dihydro-epsilon,psi-carotene) are poor substrates for the enzyme; Arabidopsis thaliana [Sun 1996]
- 3'-hydroxyechinenone + reduced ferredoxin [iron-sulfur] cluster + H+ + O2 -> 4-ketozeaxanthin + oxidized ferredoxin [iron-sulfur] cluster + H2O (product: 4-ketozeaxanthin is adonixanthin); Agrobacterium aurantiacum [Fraser 1998]
- 3'-hydroxyechinenone + reduced ferredoxin [iron-sulfur] cluster + H+ + O2 -> adonixanthin + oxidized ferredoxin [iron-sulfur] cluster + H2O; Phaffia rhodozyma, Phaffia rhodozyma VKPM Y2410, marine bacterium P99-3, Brevundimonas sp., Paracoccus sp., Pantoea ananatis, Brevundimonas sp. SD212 [Alvarez 2006, Choi 2006]
- 3-hydroxyechinenone + reduced ferredoxin [iron-sulfur] cluster + H+ + O2 -> 4-ketozeaxanthin + oxidized ferredoxin [iron-sulfur] cluster + H2O; Phaffia rhodozyma, Phaffia rhodozyma VKPM Y2410, marine bacterium P99-3, Brevundimonas sp., Paracoccus sp., Pantoea ananatis, Brevundimonas sp. SD212 [Alvarez 2006, Choi 2006]
- 3-hydroxyechinenone + reduced ferredoxin [iron-sulfur] cluster + H+ + O2 -> 4-ketozeaxanthin + oxidized ferredoxin [iron-sulfur] cluster + H2O (product: 4-ketozeaxanthin is adonixanthin); Agrobacterium aurantiacum [Fraser 1998]
- adonirubin + reduced acceptor + H+ + O2 -> astaxanthin + acceptor + H2O; Alcaligenes sp., Pantoea ananatis, Agrobacterium aurantiacum [Fraser 1997]
- adonirubin + reduced acceptor + H+ + O2 -> astaxanthin + acceptor + H2O (adonirubin is also named phoenicoxanthin or (3S)-3-hydroxy-beta,beta-carotene-4,4'-dione); marine bacterium P99-3, Brevundimonas sp., Paracoccus sp., Pantoea ananatis, Brevundimonas sp. SD212 [Choi 2006]
- alpha-carotene + 4 reduced ferredoxin [iron-sulfur] cluster + 2 H+ + 2 O2 -> zeinoxanthin + 4 oxidized ferredoxin [iron-sulfur] cluster + 2 H2O; Arabidopsis thaliana [Rissler 2001]
- alpha-carotene + reduced acceptor + H+ + O2 -> zeinoxanthin + acceptor + H2O; Arabidopsis thaliana [Tian 2004, Tian 2003, Inoue 2004]
- beta-carotene + 2 NADH + H+ + O2 -> zeaxanthin + 2 NAD+ + 2 H2O (overall reaction); Adonis aestivalis [Yu 2007]
- beta-carotene + 2 reduced ferredoxin [iron-sulfur] cluster + H+ + O2 -> beta-cryptoxanthin + 2 oxidized ferredoxin [iron-sulfur] cluster + H2O; Thermus thermophilus, Thermus thermophilus HB27 / ATCC BAA-163 / DSM 7039, marine bacterium P99-3, Brevundimonas sp., Paracoccus sp., Pantoea ananatis, Brevundimonas sp. SD212, Arabidopsis thaliana, Pantoea agglomerans, Adonis aestivalis [Blasco 2004, Choi 2006, Tian 2004, Hundle 1993, Sun 1996, Davison 2002, Kim 2010, Yu 2007]
- beta-carotene + 2 reduced ferredoxin [iron-sulfur] cluster + H+ + O2 -> beta-cryptoxanthin + 2 oxidized ferredoxin [iron-sulfur] cluster + H2O (product: beta-cryptoxanthin is 3-hydroxy-beta,beta-carotene); Phaffia rhodozyma, Phaffia rhodozyma VKPM Y2410 [Alvarez 2006]
- beta-carotene + 2 reduced ferredoxin [iron-sulfur] cluster + H+ + O2 -> beta-cryptoxanthin + 2 oxidized ferredoxin [iron-sulfur] cluster + H2O (the BCH1 and BCH2 enzymes primarily catalyze the two beta-ring hydroxylations of beta-carotene); Arabidopsis thaliana [Kim 2009]
- beta-carotene + 2 reduced ferredoxin [iron-sulfur] cluster + H+ + O2 -> beta-cryptoxanthin + 2 oxidized ferredoxin [iron-sulfur] cluster + H2O (the hydroxylase activity is strictly dependent upon the presence of NADPH, ferredoxin, ferredoxin oxidoreductase, and catalase); Capsicum annuum [Bouvier 1998]
- beta-carotene + 2 reduced ferredoxin [iron-sulfur] cluster + H+ + O2 -> beta-cryptoxanthin + 2 oxidized ferredoxin [iron-sulfur] cluster + H2O (upon in vitro reconstitution of CYP175A1 activity with purified recombinant flavodoxin and flavodoxin reductase from Escherichia coli, only very low beta-cryptoxanthin production is observed); Thermus thermophilus, Thermus thermophilus HB27 / ATCC BAA-163 / DSM 7039 [Momoi 2006]
- beta-carotene + 2 reduced ferredoxin [iron-sulfur] cluster + H+ + O2 -> cryptoxanthin + 2 oxidized ferredoxin [iron-sulfur] cluster + H2O; Arabidopsis thaliana [Rissler 2001, Tian 2003, Inoue 2004]
- beta-carotene + 4 reduced ferredoxin [iron-sulfur] cluster + 2 H+ + 2 O2 -> zeaxanthin + 4 oxidized ferredoxin [iron-sulfur] cluster + 2 H2O; Haematococcus lacustris, Haematococcus lacustris Flotow NIES-144, Agrobacterium aurantiacum, Pantoea agglomerans, Arabidopsis thaliana, Pantoea ananatis [Linden 1999, Fraser 1998, Hundle 1993, Fiore 2006, Sun 1996, Deog 2008, Davison 2002, Rissler 2001, Kim 2010, Tian 2003, Steinbrenner 2001, Inoue 2004, Lu 2017]
- beta-carotene + 4 reduced ferredoxin [iron-sulfur] cluster + 2 H+ + 2 O2 -> zeaxanthin + 4 oxidized ferredoxin [iron-sulfur] cluster + 2 H2O (beta-carotene is only partly converted into zeaxanthin by Chx, though a major portion (75-80%) is left); Pantoea ananatis [Kim 2003]
- beta-carotene + 4 reduced ferredoxin [iron-sulfur] cluster + 2 H+ + 2 O2 -> zeaxanthin + 4 oxidized ferredoxin [iron-sulfur] cluster + 2 H2O (overall reaction); marine bacterium P99-3, Brevundimonas sp., Paracoccus sp., Pantoea ananatis, Brevundimonas sp. SD212 [Choi 2006]
- beta-carotene + 4 reduced ferredoxin [iron-sulfur] cluster + 2 H+ + 2 O2 -> zeaxanthin + 4 oxidized ferredoxin [iron-sulfur] cluster + 2 H2O (overall reaction, the enzyme catalyzes the hydroxylation of beta-carotene at 3- and 3'-positions); Thermus thermophilus, Thermus thermophilus HB27 / ATCC BAA-163 / DSM 7039 [Momoi 2006]
- beta-carotene + 4 reduced ferredoxin [iron-sulfur] cluster + 2 H+ + 2 O2 -> zeaxanthin + 4 oxidized ferredoxin [iron-sulfur] cluster + 2 H2O (overall reaction, the enzymes possess greater ability to convert beta-carotene to zeaxanthin than canthaxanthin to astaxanthin); Pantoea ananatis [Fraser 1997]
- beta-carotene + 4 reduced ferredoxin [iron-sulfur] cluster + 2 H+ + 2 O2 -> zeaxanthin + 4 oxidized ferredoxin [iron-sulfur] cluster + 2 H2O (overall reaction, the enzymes possess smaller ability to convert beta-carotene to zeaxanthin than canthaxanthin to astaxanthin); Agrobacterium aurantiacum [Fraser 1997]
- beta-carotene + 4 reduced ferredoxin [iron-sulfur] cluster + 2 H+ + 2 O2 -> zeaxanthin + 4 oxidized ferredoxin [iron-sulfur] cluster + 2 H2O (overall reaction; product: zeaxanthin is beta,beta-carotene-3,3'-diol); Thermus thermophilus, Thermus thermophilus HB27 / ATCC BAA-163 / DSM 7039, Arabidopsis thaliana [Blasco 2004, Tian 2004]
- beta-carotene + 4 reduced ferredoxin [iron-sulfur] cluster + 2 H+ + 2 O2 -> zeaxanthin + 4 oxidized ferredoxin [iron-sulfur] cluster + 2 H2O (product: zeaxanthin is 3,3'-dihydroxy-beta,beta-carotene); Phaffia rhodozyma, Phaffia rhodozyma VKPM Y2410 [Alvarez 2006]
- beta-carotene + 4 reduced ferredoxin [iron-sulfur] cluster + 2 H+ + 2 O2 -> zeaxanthin + 4 oxidized ferredoxin [iron-sulfur] cluster + 2 H2O (the hydroxylase activity is strictly dependent upon the presence of NADPH, ferredoxin, ferredoxin oxidoreductase, and catalase); Capsicum annuum [Bouvier 1998]
- beta-carotene + NADPH + H+ + O2 -> zeaxanthin + NADP+ + H2O (overall reaction, the enzymes possess smaller ability to convert beta-carotene to zeaxanthin than canthaxanthin to astaxanthin); Alcaligenes sp. [Fraser 1997]
- beta-carotene + reduced acceptor + o2 -> astaxanthin + acceptor + H2O; Phaffia rhodozyma, Phaffia rhodozyma ATCC 96594 [Ojima 2006]
- beta-carotene + reduced ferredoxin [iron-sulfur] cluster + H+ + O2 -> beta-cryptoxanthin + oxidized ferredoxin [iron-sulfur] cluster + H2O; Alcaligenes sp., Pantoea ananatis, Agrobacterium aurantiacum [Fraser 1997]
- beta-cryptoxanthin + 2 reduced ferredoxin [iron-sulfur] cluster + H+ + O2 -> zeaxanthin + 2 oxidized ferredoxin [iron-sulfur] cluster + H2O; Phaffia rhodozyma, Thermus thermophilus, Thermus thermophilus HB27 / ATCC BAA-163 / DSM 7039, marine bacterium P99-3, Brevundimonas sp., Paracoccus sp., Pantoea ananatis, Arabidopsis thaliana, Agrobacterium aurantiacum, Alcaligenes sp., Adonis aestivalis [Alvarez 2006, Blasco 2004, Choi 2006, Tian 2004, Momoi 2006, Fraser 1998, Fraser 1997, Davison 2002, Kim 2010, Kim 2009, Yu 2007]
- beta-cryptoxanthin + 2 reduced ferredoxin [iron-sulfur] cluster + H+ + O2 -> zeaxanthin + 2 oxidized ferredoxin [iron-sulfur] cluster + H2O (the hydroxylase activity is strictly dependent upon the presence of NADPH, ferredoxin, ferredoxin oxidoreductase, and catalase); Capsicum annuum [Bouvier 1998]
- beta-zeacarotene + 2 reduced ferredoxin [iron-sulfur] cluster + H+ + O2 -> hydroxy-beta-zeacarotene + 2 oxidized ferredoxin [iron-sulfur] cluster + H2O (beta-zeacarotene is 7',8'-dihydro-beta,psi-carotene; product: hydroxy-beta-zeacarotene is 7',8'-dihydro-beta,psi-carotene-3-ol); Arabidopsis thaliana [Sun 1996]
- canthaxanthin + 2 reduced ferredoxin [iron-sulfur] cluster + H+ + O2 -> adonirubin + 2 oxidized ferredoxin [iron-sulfur] cluster + H2O; marine bacterium P99-3, Brevundimonas sp., Paracoccus sp., Pantoea ananatis, Alcaligenes sp., Agrobacterium aurantiacum [Choi 2006, Fraser 1997]
- canthaxanthin + 2 reduced ferredoxin [iron-sulfur] cluster + H+ + O2 -> phoenicoxanthin + 2 oxidized ferredoxin [iron-sulfur] cluster + H2O (canthaxanthin is beta,beta-carotene-4-4'-dione); Phaffia rhodozyma [Alvarez 2006]
- canthaxanthin + 4 reduced ferredoxin [iron-sulfur] cluster + 2 H+ + 2 O2 -> astaxanthin + 4 oxidized ferredoxin [iron-sulfur] cluster + 2 H2O (overall reaction, the enzymes possess greater ability to convert canthaxanthin to astaxanthin than beta-carotene to zeaxanthin); Alcaligenes sp., Agrobacterium aurantiacum [Fraser 1997]
- canthaxanthin + 4 reduced ferredoxin [iron-sulfur] cluster + 2 H+ + 2 O2 -> astaxanthin + 4 oxidized ferredoxin [iron-sulfur] cluster + 2 H2O (overall reaction, the enzymes possess smaller ability to convert canthaxanthin to astaxanthin than beta-carotene to zeaxanthin); Pantoea ananatis [Fraser 1997]
- canthaxanthin + 4 reduced ferredoxin [iron-sulfur] cluster + 2 H+ + 2 O2 -> astaxanthin + 4 oxidized ferredoxin [iron-sulfur] cluster + 2 H2O (product: astaxanthin is also named adonirubin); Haematococcus lacustris, Haematococcus lacustris Flotow NIES-144 [Linden 1999]
- cryptoxanthin + 2 reduced ferredoxin [iron-sulfur] cluster + H+ + O2 -> zeaxanthin + 2 oxidized ferredoxin [iron-sulfur] cluster + H2O; Arabidopsis thaliana [Rissler 2001, Tian 2003, Inoue 2004]
- echinenone + 2 reduced ferredoxin [iron-sulfur] cluster + H+ + O2 -> 3'-hydroxyechinenone + 2 oxidized ferredoxin [iron-sulfur] cluster + H2O; Thermus thermophilus, Thermus thermophilus HB27 / ATCC BAA-163 / DSM 7039 [Blasco 2004]
- echinenone + 2 reduced ferredoxin [iron-sulfur] cluster + H+ + O2 -> 3-hydroxyechinenone + 2 oxidized ferredoxin [iron-sulfur] cluster + H2O (echinenone is beta,beta-carotene-4-one); Phaffia rhodozyma [Alvarez 2006]
- echinenone + 4 reduced ferredoxin [iron-sulfur] cluster + 2 H+ + 2 O2 -> 3'-hydroxyechinenone + 3-hydroxyechinenone + 4 oxidized ferredoxin [iron-sulfur] cluster + 2 H2O; marine bacterium P99-3, Brevundimonas sp., Paracoccus sp., Pantoea ananatis [Choi 2006]
- echinenone + 4 reduced ferredoxin [iron-sulfur] cluster + 2 H+ + 2 O2 -> 4-ketozeaxanthin + 4 oxidized ferredoxin [iron-sulfur] cluster + 2 H2O (conversion occurs via 3- and 3'-hydroxyechinenone); Agrobacterium aurantiacum [Fraser 1998]
- phoenicoxanthin + 4 reduced ferredoxin [iron-sulfur] cluster + 2 H+ + 2 O2 -> astaxanthin + 4 oxidized ferredoxin [iron-sulfur] cluster + 2 H2O (phoenicoxanthin is adonirubin); Agrobacterium aurantiacum [Fraser 1998]
- phoenicoxanthin + 4 reduced ferredoxin [iron-sulfur] cluster + 2 H+ + 2 O2 -> astaxanthin + 4 oxidized ferredoxin [iron-sulfur] cluster + 2 H2O (product: astaxanthin is 3,3'-dihydroxy-beta,beta-carotene-4-4'-dione); Phaffia rhodozyma [Alvarez 2006]

References:
[Kim 2003] Kim, I.J.; Ko, K.C.; Nam, T.S.; Kim, Y.W.; Chung, W.I.; Kim, C.S. Expression and activity of citrus phytoene synthase and beta-carotene hydroxylase in Escherichia coli (2003), J. Microbiol., 41, 212-218.
[Alvarez 2006] Alvarez, V.; Rodriguez-Saiz, M.; de la Fuente, J.L.; Gudina, E.J.; Godio, R.P.; Martin, J.F.; Barredo, J.L. The crtS gene of Xanthophyllomyces dendrorhous encodes a novel cytochrome-P450 hydroxylase involved in the conversion of beta-carotene into astaxanthin and other xanthophylls (2006), Fungal Genet. Biol., 43, 261-272.
[Blasco 2004] Blasco, F.; Kauffmann, I.; Schmid, R. CYP175A1 from Thermus thermophilus HB27, the first beta-carotene hydroxylase of the P450 superfamily (2004), Appl. Microbiol. Biotechnol., 64, 671-674.
[Choi 2006] Choi, S.; Matsuda, S.; Hoshino, T.; Peng, X.; Misawa, N. Characterization of bacterial beta-carotene 3,3’-hydroxylases, CrtZ, and P450 in astaxanthin biosynthetic pathway and adonirubin production by gene combination in Escherichia coli (2006), Appl. Microbiol. Biotechnol., 72, 1238-1246.
[Tian 2004] Tian, L.; DellaPenna, D. Progress in understanding the origin and functions of carotenoid hydroxylases in plants (2004), Arch. Biochem. Biophys., 430, 22-29.
[Momoi 2006] Momoi, K.; Hofmann, U.; Schmid, R.; Urlacher, V. Reconstitution of beta-carotene hydroxylase activity of thermostable CYP175A1 monooxygenase (2006), Biochem. Biophys. Res. Commun., 339, 331-336.
[Bouvier 1998] Bouvier, F.; Keller, Y.; DHarlingue, A.; Camara, B. Xanthophyll biosynthesis: Molecular and functional characterization of carotenoid hydroxylases from pepper fruits (Capsicum annuum L.) (1998), Biochim. Biophys. Acta, 1391, 320-328.
[Linden 1999] Linden, H. Carotenoid hydroxylase from Haematococcus pluvialis: cDNA sequence, regulation and functional complementation (1999), Biochim. Biophys. Acta, 1446, 203-212.
[Zhu 2003] Zhu, C.; Yamamura, S.; Nishihara, M.; Koiwa, H.; Sandmann, G. cDNAs for the synthesis of cyclic carotenoids in petals of Gentiana lutea and their regulation during flower development (2003), Biochim. Biophys. Acta, 1625, 305-308.
[Fraser 1998] Fraser, P.D.; Shimada, H.; Misawa, N. Enzymic confirmation of reactions involved in routes to astaxanthin formation, elucidated using a direct substrate in vitro assay (1998), Eur. J. Biochem., 252, 229-236.
[Hundle 1993] Hundle, B.; OBrien, D.; Beyer, P.; Kleining, H.; Hearst, J. In vitro expression and activity of lycopene cyclase and beta-carotene hydroxylase from Erwinia herbicola (1993), FEBS Lett., 315, 329-334.
[Fiore 2006] Fiore, A.; DallOsto, L.; Fraser, P.; Bassi, R.; Giuliano, G. Elucidation of the beta-carotene hydroxylation pathway in Arabidopsis thaliana (2006), FEBS Lett., 580, 4718-4722.
[Sun 1996] Sun, Z.; Gantt, E.; Cunningham, F.X. Cloning and functional analysis of the beta-carotene hydroxylase of Arabidopsis thaliana (1996), J. Biol. Chem., 271, 24349-24352.
[Fraser 1997] Fraser, P.D.; Miura, Y.; Misawa, N. In vitro characterization of astaxanthin biosynthetic enzymes (1997), J. Biol. Chem., 272, 6128-6135.
[Deog 2008] Deog, H.; Yu, J.; Choi, C.; Lee, H.; Park, J.; Dane, F.; Kang, K. Astaxanthin production in transgenic Arabidopsis with chyB gene encoding beta-carotene hydroxylase (2008), J. Plant Biol., 51, 58-63.
[Ojima 2006] Ojima, K.; Breitenbach, J.; Visser, H.; Setoguchi, Y.; Tabata, K.; Hoshino, T.; van den Berg, J.; Sandmann, G. Cloning of the astaxanthin synthase gene from Xanthophyllomyces dendrorhous (Phaffia rhodozyma) and its assignment as a beta-carotene 3-hydroxylase/4-ketolase (2006), Mol. Genet. Genomics, 275, 148-158.
[Davison 2002] Davison, P.; Hunter, C.; Horton, P. Overexpression of beta-carotene hydroxylase enhances stress tolerance in Arabidopsis (2002), Nature, 418, 203-206.
[Rissler 2001] Rissler, H.M.; Pogson, B.J. Antisense inhibition of the beta-carotene hydroxylase enzyme in Arabidopsis and the implications for carotenoid accumulation, photoprotection and antenna assembly (2001), Photosynth. Res., 67, 127-137.
[Kim 2010] Kim, J.; Cheng, K.; Craft, N.; Hamberger, B.; Douglas, C. Over-expression of Arabidopsis thaliana carotenoid hydroxylases individually and in combination with a beta-carotene ketolase provides insight into in vivo functions (2010), Phytochemistry, 71, 168-178.
[Kim 2009] Kim, J.; Smith, J.; Tian, L.; DellaPenna, D. The evolution and function of carotenoid hydroxylases in Arabidopsis (2009), Plant Cell Physiol., 50, 463-479.
[Tian 2003] Tian, L.; Magallanes-Lundback, M.; Musetti, V.; DellaPenna, D. Functional analysis of beta- and epsilon-ring carotenoid hydroxylases in Arabidopsis (2003), Plant Cell, 15, 1320-1332.
[Steinbrenner 2001] Steinbrenner, J.; Linden, H. Regulation of two carotenoid biosynthesis genes coding for phytoene synthase and carotenoid hydroxylase during stress-induced astaxanthin formation in the green alga Haematococcus pluvialis (2001), Plant Physiol., 125, 810-817.
[Du 2010] Du, H.; Wang, N.; Cui, F.; Li, X.; Xiao, J.; Xiong, L. Characterization of the beta-carotene hydroxylase gene DSM2 conferring drought and oxidative stress resistance by increasing xanthophylls and abscisic acid synthesis in rice (2010), Plant Physiol., 154, 1304-1318.
[Kim 2001] Kim, I.; Ko, K.; Kim, C.; Chung, W. Isolation and characterization of cDNAs encoding beta-carotene hydroxylase in Citrus (2001), Plant Sci., 161, 1005-1010.
[Yu 2007] Yu, B.; Lydiate, D.; Schäfer, U.; Hannoufa, A. Characterization of a beta-carotene hydroxylase of Adonis aestivalis and its expression in Arabidopsis thaliana (2007), Planta, 226, 181-192.
[D'Ambrosio 2011] D'Ambrosio, C.; Stigliani, A.; Giorio, G. Overexpression of CrtR-b2 (carotene beta hydroxylase 2) from S. lycopersicum L. differentially affects xanthophyll synthesis and accumulation in transgenic tomato plants (2011), Transgenic Res., 20, 47-60.
[Inoue 2004] Inoue, K. Carotenoid hydroxylation - P450 finally! (2004), Trends Plant Sci., 9, 515-517.
[Scaife 2012] Scaife, M.A.; Ma, C.A.; Ninlayarn, T.; Wright, P.C.; Armenta, R.E. Comparative analysis of ?-carotene hydroxylase genes for astaxanthin biosynthesis (2012), J. Nat. Prod., 75, 1117-1124.
[Fiore 2012] Fiore, A.; DallOsto, L.; Cazzaniga, S.; Diretto, G.; Giuliano, G.; Bassi, R. A quadruple mutant of Arabidopsis reveals a beta-carotene hydroxylation activity for LUT1/CYP97C1 and a regulatory role of xanthophylls on determination of the PSI/PSII ratio (2012), BMC Plant Biol., 12, 50.
[Misawa 2011] Misawa, N. Carotenoid beta-ring hydroxylase and ketolase from marine bacteria-promiscuous enzymes for synthesizing functional xanthophylls (2011), Mar. Drugs, 9, 757-771.
[Kim 2012] Kim, S.H.; Ahn, Y.O.; Ahn, M.J.; Lee, H.S.; Kwak, S.S. Down-regulation of beta-carotene hydroxylase increases beta-carotene and total carotenoids enhancing salt stress tolerance in transgenic cultured cells of sweetpotato (2012), Phytochemistry, 74, 69-78.
[Lv 2012] Lv, M.Z.; Chao, D.Y.; Shan, J.X.; Zhu, M.Z.; Shi, M.; Gao, J.P.; Lin, H.X. Rice carotenoid beta-ring hydroxylase CYP97A4 is involved in lutein biosynthesis (2012), Plant Cell Physiol., 53, 987-1002.
[Zhao 2011] Zhao, D.; Zhou, C.; Sheng, Y.; Liang, G.; Tao, J. Molecular cloning and expression of phytoene synthase, lycopene beta-cyclase, and beta-carotene hydroxylase genes in persimmon (Diospyros kaki L.) fruits (2011), Plant Mol. Biol. Rep., 29, 345-351.
[Quinlan 2012] Quinlan, R.; Shumskaya, M.; Bradbury, L.; Beltran, J.; Ma, C.; Kennelly, E.; Wurtzel, E. Synergistic interactions between carotene ring hydroxylases drive lutein formation in plant carotenoid biosynthesis (2012), Plant Physiol., 160, 204-214.
[Borovsky 2013] Borovsky, Y.; Tadmor, Y.; Bar, E.; Meir, A.; Lewinsohn, E.; Paran, I. Induced mutation in beta-CAROTENE HYDROXYLASE results in accumulation of beta-carotene and conversion of red to orange color in pepper fruit (2013), Theor. Appl. Genet., 126, 557-565.
[Zhou 2017] Zhou, P.; Xie, W.; Li, A.; Wang, F.; Yao, Z.; Bian, Q.; Zhu, Y.; Yu, H.; Ye, L. Alleviation of metabolic bottleneck by combinatorial engineering enhanced astaxanthin synthesis in Saccharomyces cerevisiae (2017), Enzyme Microb. Technol., 100, 28-36 .
[Wang 2017] Wang, R.; Gu, X.; Yao, M.; Pan, C.; Liu, H.; Xiao, W.; Wang, Y.; Yuan, Y. Engineering of beta-carotene hydroxylase and ketolase for astaxanthin overproduction in Saccharomyces cerevisiae (2017), Front. Chem. Sci. Engin., 11, 89-99 .
[Lu 2017] Lu, Q.; Bu, Y.F.; Liu, J.Z. Metabolic engineering of Escherichia coli for producing astaxanthin as the predominant carotenoid (2017), Mar. Drugs, 15, E296 .
[Simon 2016] Simon, D.; Anila, N.; Gayathri, K.; Sarada, R. Heterologous expression of beta-carotene hydroxylase in Dunaliella salina by Agrobacterium-mediated genetic transformation (2016), Algal Res., 18, 257-265 .
[Chang 2015] Chang, J.; Thia, C.; Lin, H.; Liu, H.; Ho, F.; Wu, J.; Shih, M.; Li, W.; Huang, C. Integrating an algal beta-carotene hydroxylase gene into a designed carotenoid-biosynthesis pathway increases carotenoid production in yeast (2015), Biores. Technol., 184, 2-8 .
[Wu 2014] Wu, J.; Ji, J.; Wang, G.; Li, Z.; Diao, J.; Wu, G. Cloning and characterization of a novel beta-carotene hydroxylase gene from Lycium barbarum and its expression in Escherichia coli (2014), Biotechnol. Appl. Biochem., 61, 637-645 .
[Zhao 2014] Zhao, Q.; Wang, G.; Ji, J.; Jin, C.; Wu, W.; Zhao, J. Over-expression of Arabidopsis thaliana beta-carotene hydroxylase (chyB) gene enhances drought tolerance in transgenic tobacco (2014), J. Plant Biochem. Biotechnol., 23, 190-198 .
[Choudhary 2016] Choudhary, M.; Hossain, F.; Muthusamy, V.; Thirunavukkarasu, N.; Saha, S.; Pandey, N.; Jha, S.; Gupta, H. Microsatellite marker-based genetic diversity analyses of novel maize inbreds possessing rare allele of beta-carotene hydroxylase (crtRB1) for their utilization in beta-carotene enrichment (2016), J. Plant Biochem. Biotechnol., 25, 12-20 .
[Henke 2016] Henke, N.; Heider, S.; Peters-Wendisch, P.; Wendisch, V. Production of the marine carotenoid astaxanthin by metabolically engineered Corynebacterium glutamicum (2016), Mar. Drugs, 14, 124 .
[Zunjare 2017] Zunjare, R.; Hossain, F.; Muthusamy, V.; Baveja, A.; Chauhan, H.; Thirunavukkarasu, N.; Saha, S.; Gupta, H. Influence of rare alleles of beta-carotene hydroxylase and lycopene epsilon cyclase genes on accumulation of provitamin A carotenoids in maize kernels (2017), Plant Breed., 136, 872-880 .
[Wu 2015] Wu, J.; Ji, J.; Wang, G.; Wu, G.; Diao, J.; Li, Z.; Chen, X.; Chen, Y.; Luo, L. Ectopic expression of the Lycium barbarum beta-carotene hydroxylase gene (chyb) enhances drought and salt stress resistance by increasing xanthophyll cycle pool in tobacco (2015), Plant Cell, 121, 559-569 .
[Kang 2017] Kang, L.; Ji, C.Y.; Kim, S.H.; Ke, Q.; Park, S.C.; Kim, H.S.; Lee, H.U.; Lee, J.S.; Park, W.S.; Ahn, M.J.; Lee, H.S.; Deng, X.; Kwak, S.S. Suppression of the beta-carotene hydroxylase gene increases beta-carotene content and tolerance to abiotic stress in transgenic sweetpotato plants (2017), Plant Physiol. Biochem., 117, 24-33 .
[Kilcrease 2015] Kilcrease, J.; Rodriguez-Uribe, L.; Richins, R.; Arcos, J.; Victorino, J.; O'Connell, M. Correlations of carotenoid content and transcript abundances for fibrillin and carotenogenic enzymes in Capsicum annum fruit pericarp (2015), Plant Sci., 232, 57-66 .
[Tao 2006] Tao, L.; Rouviere, P.E.; Cheng, Q. A carotenoid synthesis gene cluster from a non-marine Brevundimonas that synthesizes hydroxylated astaxanthin (2006), Gene, 379, 101-108 .
[Martin 2008] Martin, J.F.; Gudina, E.; Barredo, J.L. Conversion of beta-carotene into astaxanthin Two separate enzymes or a bifunctional hydroxylase-ketolase protein? (2008), Microb. Cell Fact., 7, 3 .
[Kildegaard 2017] Kildegaard, K.R.; Adiego-Perez, B.; Domenech Belda, D.; Khangura, J.K.; Holkenbrink, C.; Borodina, I. Engineering of Yarrowia lipolytica for production of astaxanthin (2017), Synth. Syst. Biotechnol., 2, 287-294 .
[Shindo 2008] Shindo, K.; Hasunuma, T.; Asagi, E.; Sano, A.; Hotta, E.; Minemura, N.; Miyake, C.; Maoka, T.; Misawa, N. 4-Ketoantheraxanthin, a novel carotenoid produced by the combination of the bacterial enzyme beta-carotene ketolase CrtW and endogenous carotenoid biosynthetic enzymes in higher plants (2008), Tetrahedron Lett., 49, 3294-3296 .